Glycerylphosphorylcholine
Sus scrofa, Comparative Toxicogenomics Database, MeSH D005997

Effects on cell and tissue processes:
- [deoxynivalenol affects regulation of cellular metabolic process] which results in increased abundance of Glycerylphosphorylcholine, in Intestinal Mucosa, Cell Line (PMID 35307453)
